# HBO1-5.2 histone acetyltransferase complex
Organism: Homo sapiens
Complex Portal accession: CPX-722
Also called: ING5:JADE2:HBO1:MEAF6 complex; ING5:JADE2:HBOa:MEAF6 complex; ING5:JADE2:MYST2:MEAF6 complex; ING5:JADE2:KAT7:CENP-28 complex; ING5:JADE2:KAT7:EAF6 complex; ING5:KIAA0239:KAT7:MEAF6 complex; ING5:PHF15:KAT7:MEAF6 complex

Regulates chromatin modification and structure via histone acetylation. The HBO1 complex is a histone H4-specific acetyltransferase which targets H4K5/8/12 on chromatin and appears to be responsible for the bulk of histone H4 acetylation in vivo. It may also have a reduced activity toward histone H3. The p53 pathway appears to be a main target of the complex, at least in part through direct transcription regulation at the initiation site of p21/CDKN1A. HBO1 complexes containing the ING5 subunit play an essential role in DNA replication.

Properties: The JADE2 subunit acts as a scaffold protein for this complex and has two PHD-type zinc fingers which direct the acetylation of the H4 tail. There is no direct interaction between KAT7 and ING5. Both subunits are bound to JADE2 that acts as a bridge to connect them. MEAF6 binds JADE2, but requires the presence of ING5. The ING5 subunit has a PHD-type zinc finger that mediates binding to histone H3 methylated at lysine 4 (H3K4me3), which appears to stimulate the activity of this complex.

Gene Ontology: histone acetyltransferase activity (H4-K12 specific) (GO:0043997); histone acetyltransferase activity (H4-K5 specific) (GO:0043995); histone acetyltransferase activity (H4-K8 specific) (GO:0043996); H3 histone acetyltransferase activity (GO:0010484); regulation of DNA biosynthetic process (GO:2000278); regulation of DNA replication (GO:0006275); nucleoplasm (GO:0005654); histone acetyltransferase complex (GO:0000123); regulation of cell cycle (GO:0051726); regulation of transcription, DNA-templated (GO:0006355); core promoter sequence-specific DNA binding (GO:0001046); DNA binding (GO:0003677); regulation of cell growth (GO:0001558)

Components:
- zinc(2+) (CHEBI:29105)
- KAT7 (Histone acetyltransferase KAT7, UniProt O95251)
- ING5 (Inhibitor of growth protein 5, UniProt Q8WYH8)
- MEAF6 (Chromatin modification-related protein MEAF6, UniProt Q9HAF1)
- JADE2 (E3 ubiquitin-protein ligase Jade-2, UniProt Q9NQC1)

EC: 2.3.1.48
Rhea reactions: RHEA:21992
Reactome: R-HSA-3321873
hu.MAP: huMAP3_03602.1, huMAP3_08842.1
Evidence: biological system reconstruction evidence based on inference from background scientific knowledge used in manual assertion (ECO:0005547)
References: PMID 16387653, PMID 22144582